Pathway figure: Vascular Endothelial Growth Factor A and Leptin Expression Associated with Ectopic Proliferation and Retinal Dysplasia in Zebrafish Optic Pathway Tumors
Paper: Vascular Endothelial Growth Factor A and Leptin Expression Associated with Ectopic Proliferation and Retinal Dysplasia in Zebrafish Optic Pathway Tumors. Laura E. Schultz, et al. Zebrafish. 2017 Aug 1;14(4):343-356. PMC5549800, F6
Candidate Homo sapiens genes, from OCR of the figure and alias matching: PDK1, TSC2, DDIT4, TSC1, PC, EIF4B, RHEB, EIF4E, ELF3, RPS6

Caption: Tg(flk1:RFP)is18/+ dysplastic retina genes associated with IPA canonical pathway mTOR signaling. Upstream components PLD, DDIT, RAS, and PI3K predicted to activate mTOR signaling are upregulated. Downstream effectors of mTOR signaling, such as translation initiation factors eIF4E and eIF3 and ribosomal proteins, including RPS6, are also upregulated. Mixed red and green color in VEGF symbol reflects ∼11-fold vegfab upregulation and vegfb three-fold downregulation. PLD, phospholipase D; DDIT, DNA damage induced transcript; PI3K, phosphoinositol 3-kinase.
